A lipid-related gene of Macaca mulatta (LIPID MAPS Proteome Database).

Similarity: Belongs to the HMG-CoA reductase family.
KEGG pathways: AMPK signaling pathway; Bile secretion; C5 isoprenoid biosynthesis, mevalonate pathway; Metabolic pathways; Terpenoid backbone biosynthesis
GO function: NADP binding (IEA); hydroxymethylglutaryl-CoA reductase (NADPH) activity (IEA)
GO process: coenzyme A metabolic process (IEA); isoprenoid biosynthetic process (IEA)
GO component: endoplasmic reticulum membrane (IEA); integral component of membrane (IEA)
Domains: Hydroxymethylglutaryl-CoA reductase, N-terminal; Hydroxymethylglutaryl-CoA reductase, class I/II; Hydroxymethylglutaryl-CoA reductase, class I/II, NAD/NADP-binding domain; Hydroxymethylglutaryl-CoA reductase, class I/II, catalytic domain; Hydroxymethylglutaryl-CoA reductase, class I/II, conserved site; Hydroxymethylglutaryl-CoA reductase, class I/II, substrate-binding domain; Hydroxymethylglutaryl-CoA reductase, metazoan; Sterol-sensing domain

This is HMGCR, 3-hydroxy-3-methylglutaryl-CoA reductase (Macaca mulatta).